This model is based on: Computational Modeling of the Crosstalk Between Macrophage Polarization and Tumor Cell Plasticity in the Tumor Microenvironment. Abstract: Tumor microenvironments contain multiple cell types interacting among one another via different signaling pathways. Furthermore, both cancer cells and different immune cells can display phenotypic plasticity in response to these communicating signals, thereby leading to complex spatiotemporal patterns that can impact therapeutic response. Here, we investigate the crosstalk between cancer cells and macrophages in a tumor microenvironment through in silico (computational) co-culture models. In particular, we investigate how macrophages of different polarization (M1 vs. M2) can interact with epithelial-mesenchymal plasticity of cancer cells, and conversely, how cancer cells exhibiting different phenotypes (epithelial vs. mesenchymal) can influence the polarization of macrophages. Based on interactions documented in the literature, an interaction network of cancer cells and macrophages is constructed. The steady states of the network are then analyzed. Various interactions were removed or added into the constructed-network to test the functions of those interactions. Also, parameters in the mathematical models were varied to explore their effects on the steady states of the network. In general, the interactions between cancer cells and macrophages can give rise to multiple stable steady-states for a given set of parameters and each steady state is stable against perturbations. Importantly, we show that the system can often reach one type of stable steady states where cancer cells go extinct. Our results may help inform efficient therapeutic strategies.
Publication: Computational Modeling of the Crosstalk Between Macrophage Polarization and Tumor Cell Plasticity in the Tumor Microenvironment. | Li X, Jolly MK, George JT, Pienta KJ, Levine H | Frontiers in Oncology , 1/ 2019 , Volume 9 , pages: 10 , PubMed ID: 30729096 | Center for Theoretical Biological Physics, Rice University, Houston, TX, United States. | Tumor microenvironments contain multiple cell types interacting among one another via different signaling pathways. Furthermore, both cancer cells and different immune cells can display phenotypic plasticity in response to these communicating signals, thereby leading to complex spatiotemporal patterns that can impact therapeutic response. Here, we investigate the crosstalk between cancer cells and macrophages in a tumor microenvironment through in silico (computational) co-culture models. In particular, we investigate how macrophages of different polarization (M1 vs. M2) can interact with epithelial-mesenchymal plasticity of cancer cells, and conversely, how cancer cells exhibiting different phenotypes (epithelial vs. mesenchymal) can influence the polarization of macrophages. Based on interactions documented in the literature, an interaction network of cancer cells and macrophages is constructed. The steady states of the network are then analyzed. Various interactions were removed or added into the constructed-network to test the functions of those interactions. Also, parameters in the mathematical models were varied to explore their effects on the steady states of the network. In general, the interactions between cancer cells and macrophages can give rise to multiple stable steady-states for a given set of parameters and each steady state is stable against perturbations. Importantly, we show that the system can often reach one type of stable steady states where cancer cells go extinct. Our results may help inform efficient therapeutic strategies.

Format: SBML (L2V4)

Annotations: isDescribedBy (1 statement); PubMed 30729096; hasProperty (4 statements); Experimental Factor Ontology cancer; Mathematical Modelling Ontology Ordinary differential equation model; Gene Ontology epithelial to mesenchymal transition; Gene Ontology mesenchymal to epithelial transition

This describes LiX2019 - macrophage polarization and tumor cell plasticity (BioModels MODEL1909230002).